# Dacisteine (INN)
KEGG drug D07773
Also called: Mucothiol (TN)

Properties
  Formula: C7H11NO4S
  Exact mass: 205.0409
  Mol weight: 205.23

Efficacy
  Mucolytic

Comment
  Cysteine derivative

Cross-references
  CAS: 18725-37-6
  PubChem: 96024471
  LigandBox: D07773
  NIKKAJI: J222.285J
